Automatic matches of the figure's words to Homo sapiens gene names (unchecked): ALDOA, LDHA, ACADVL, ECHS1, MCAT, ACAA2, HADHA, PCK2, ACO2, GCDH, FH, OGDH, SDHD

Caption: By combining the highlighted functions and pathways from the Ingenuity analysis of the hMitChip3 cDNA microarray results and known pathway data, the effects on the energy metabolism pathways in UOK268 were modeled. The hMitChip3 cDNA microarray fold change is shown for each gene/transcript (up-regulated in red and down-regulated in green).
Paper: A novel fumarate hydratase-deficient HLRCC kidney cancer cell line, UOK268: a model of the Warburg effect in cancer. Youfeng Yang, et al. Cancer Genet. ;205(7-8):377-390. PMC3415708, F5
Pathway figure: Novel fumarate hydratase-deficient HLRCC kidney cancer cell line, UOK268: a model of the Warburg effect in cancer
